ModelSEED biochemistry: EC 1.1.1 (part 3 of 21)

2397 reactions.

rxn28356 | RXN-7700.d | NADH + H+ + alpha-Tolualdehyde <=> NAD + 2-phenylethanol | EC 1.1.1.1, 1.1.1.90; dG'0 -6.9 +/- 0.3 kcal/mol (eQuilibrator); KEGG R02611; MetaCyc RXN-7700; BiGG ALCD25xi, ALCD25xim; Rhea 63740, 63741, 63742, 63743; also called Phenylethylalcohol:NAD+ oxidoreductase; aldehyde dehydrogenase (2-phenylethanol, NAD); obsolete duplicate of rxn01902, rxn24403, rxn38429, rxn38430
rxn28357 | RXN-7706.d | NADH + H+ + MTAL <=> NAD + 3-hydroxypropyl methyl sulfide | EC 1.1.1.1; dG'0 -6.9 +/- 0.3 kcal/mol (eQuilibrator); MetaCyc RXN-7706; obsolete duplicate of rxn24405, rxn24406, rxn38431, rxn38432
rxn30083 | ALCOHOL-DEHYDROG-RXN.m | NAD + Ethanol <=> NADH + H+ + Acetaldehyde | EC 1.1.1.1, 1.1.1.71; dG'0 4.6 +/- 2.1 kcal/mol (openTECR); KEGG R00754; MetaCyc ALCOHOL-DEHYDROG-RXN, ALCOHOL-DEHYDROGENASE-NADP+-RXN; BiGG ADH1, ADH2, ADH3, ADH4, ADH5, ALCD1; Rhea 25290, 25291, 25292, 25293; also called Alcohol dehydrogenase 1; Alcohol dehydrogenase 3; Ethanol:NAD+ oxidoreductase; alcohol dehydrogenase (ethanol); obsolete duplicate of rxn00543, rxn27700, rxn38033, rxn38034
rxn31731 | R08558_c | NADP + Choline => NADPH + ADP + Betaine aldehyde | EC 1.1.1.1; not balanced as written (MI:C:10/H:11/N:5/O:10/P:2|CI:-4)
rxn31891 | alcohol:NAD+ oxidoreductase | NAD + (2-Naphthyl)methanol <=> NADH + H+ + 2-Naphthaldehyde | EC 1.1.1.1; dG'0 6.9 +/- 0.3 kcal/mol (eQuilibrator); KEGG R06927; also called (2-naphthyl)methanol:NAD+ oxidoreductase; obsolete duplicate of rxn04736
rxn32074 | Retinol dehydrogenase | NAD + Retinol <=> NADH + H+ + Retinal | EC 1.1.1.1, 1.1.1.105; dG'0 0.7 +/- 1.4 kcal/mol (openTECR); KEGG R02124; MetaCyc RETINOL-DEHYDROGENASE-RXN; Rhea 21284, 21285, 21286, 21287; also called MDR; Retinol:NAD+ oxidoreductase; all-trans retinol dehydrogenase; all-trans-retinol dehydrogenase (NAD); obsolete duplicate of rxn01530, rxn20774
rxn32682 | Trichloroethanol:NAD+ oxidoreductase | NADH + H+ + Chloral hydrate => H2O + NAD + Trichloroethanol | EC 1.1.1.1; KEGG R07105; obsolete duplicate of rxn04908
rxn38031 | ALCOHOL-DEHYDROG-GENERIC-RXN.e | NAD + Alcohols <=> NADH + H+ + Aldehydes-Or-Ketones | EC 1.1.1.1; not balanced as written (CPDFORMERROR); obsolete duplicate of rxn27699, rxn38032
rxn38032 | ALCOHOL-DEHYDROG-GENERIC-RXN.n | NAD + Alcohols <=> NADH + H+ + Aldehydes-Or-Ketones | EC 1.1.1.1; not balanced as written (CPDFORMERROR); obsolete duplicate of rxn27699, rxn38031
rxn38033 | ALCOHOL-DEHYDROG-RXN.e | NAD + Ethanol <=> NADH + H+ + Acetaldehyde | EC 1.1.1.1, 1.1.1.71; dG'0 4.6 +/- 2.1 kcal/mol (openTECR); KEGG R00754; MetaCyc ALCOHOL-DEHYDROG-RXN, ALCOHOL-DEHYDROGENASE-NADP+-RXN; BiGG ADH1, ADH2, ADH3, ADH4, ADH5, ALCD1; Rhea 25290, 25291, 25292, 25293; also called Alcohol dehydrogenase 1; Alcohol dehydrogenase 3; Ethanol:NAD+ oxidoreductase; alcohol dehydrogenase (ethanol); obsolete duplicate of rxn00543, rxn27700, rxn30083, rxn38034
rxn38034 | ALCOHOL-DEHYDROG-RXN.n | NAD + Ethanol <=> NADH + H+ + Acetaldehyde | EC 1.1.1.1, 1.1.1.71; dG'0 4.6 +/- 2.1 kcal/mol (openTECR); KEGG R00754; MetaCyc ALCOHOL-DEHYDROG-RXN, ALCOHOL-DEHYDROGENASE-NADP+-RXN; BiGG ADH1, ADH2, ADH3, ADH4, ADH5, ALCD1; Rhea 25290, 25291, 25292, 25293; also called Alcohol dehydrogenase 1; Alcohol dehydrogenase 3; Ethanol:NAD+ oxidoreductase; alcohol dehydrogenase (ethanol); obsolete duplicate of rxn00543, rxn27700, rxn30083, rxn38033
rxn38309 | 5-hydroxyindole acetaldehyde reductase | NADH + H+ + 5-Hydroxyindoleacetaldehyde <=> NAD + 1H-indole-3-ethanol, 5-hydroxy- | EC 1.1.1.1; dG'0 -6.9 +/- 0.3 kcal/mol (eQuilibrator); MetaCyc RXN-10781; also called 5-hydroxytryptophol dehydrogenase; obsolete duplicate of rxn21117, rxn38310, rxn38311, rxn38312
rxn38310 | 5-hydroxyindole acetaldehyde reductase | NADH + H+ + 5-Hydroxyindoleacetaldehyde <=> NAD + 1H-indole-3-ethanol, 5-hydroxy- | EC 1.1.1.1; dG'0 -6.9 +/- 0.3 kcal/mol (eQuilibrator); MetaCyc RXN-10781; also called 5-hydroxytryptophol dehydrogenase; obsolete duplicate of rxn21117, rxn38309, rxn38311, rxn38312
rxn38311 | 5-hydroxyindole acetaldehyde reductase | NADH + H+ + 5-Hydroxyindoleacetaldehyde <=> NAD + 1H-indole-3-ethanol, 5-hydroxy- | EC 1.1.1.1; dG'0 -6.9 +/- 0.3 kcal/mol (eQuilibrator); MetaCyc RXN-10781; also called 5-hydroxytryptophol dehydrogenase; obsolete duplicate of rxn21117, rxn38309, rxn38310, rxn38312
rxn38312 | 5-hydroxyindole acetaldehyde reductase | NADH + H+ + 5-Hydroxyindoleacetaldehyde <=> NAD + 1H-indole-3-ethanol, 5-hydroxy- | EC 1.1.1.1; dG'0 -6.9 +/- 0.3 kcal/mol (eQuilibrator); MetaCyc RXN-10781; also called 5-hydroxytryptophol dehydrogenase; obsolete duplicate of rxn21117, rxn38309, rxn38310, rxn38311
rxn38315 | 3,4-dihydroxyphenylglycolaldehyde reductase | NADH + H+ + 3,4-Dihydroxymandelaldehyde <=> NAD + 3,4-Dihydroxyphenylethyleneglycol | EC 1.1.1.1; dG'0 -6.8 +/- 0.3 kcal/mol (eQuilibrator); KEGG R04880; MetaCyc RXN-10911; Rhea 31147, 31148, 31149, 31150; also called 3,4-Dihydroxyphenylethyleneglycol:NAD+ oxidoreductase; 3,4-dihydroxyphenylethyleneglycol:NAD+ oxidoreductase; obsolete duplicate of rxn03333, rxn38316, rxn38317, rxn38318
rxn38316 | 3,4-dihydroxyphenylglycolaldehyde reductase | NADH + H+ + 3,4-Dihydroxymandelaldehyde <=> NAD + 3,4-Dihydroxyphenylethyleneglycol | EC 1.1.1.1; dG'0 -6.8 +/- 0.3 kcal/mol (eQuilibrator); KEGG R04880; MetaCyc RXN-10911; Rhea 31147, 31148, 31149, 31150; also called 3,4-Dihydroxyphenylethyleneglycol:NAD+ oxidoreductase; 3,4-dihydroxyphenylethyleneglycol:NAD+ oxidoreductase; obsolete duplicate of rxn03333, rxn38315, rxn38317, rxn38318
rxn38317 | 3,4-dihydroxyphenylglycolaldehyde reductase | NADH + H+ + 3,4-Dihydroxymandelaldehyde <=> NAD + 3,4-Dihydroxyphenylethyleneglycol | EC 1.1.1.1; dG'0 -6.8 +/- 0.3 kcal/mol (eQuilibrator); KEGG R04880; MetaCyc RXN-10911; Rhea 31147, 31148, 31149, 31150; also called 3,4-Dihydroxyphenylethyleneglycol:NAD+ oxidoreductase; 3,4-dihydroxyphenylethyleneglycol:NAD+ oxidoreductase; obsolete duplicate of rxn03333, rxn38315, rxn38316, rxn38318
rxn38318 | 3,4-dihydroxyphenylglycolaldehyde reductase | NADH + H+ + 3,4-Dihydroxymandelaldehyde <=> NAD + 3,4-Dihydroxyphenylethyleneglycol | EC 1.1.1.1; dG'0 -6.8 +/- 0.3 kcal/mol (eQuilibrator); KEGG R04880; MetaCyc RXN-10911; Rhea 31147, 31148, 31149, 31150; also called 3,4-Dihydroxyphenylethyleneglycol:NAD+ oxidoreductase; 3,4-dihydroxyphenylethyleneglycol:NAD+ oxidoreductase; obsolete duplicate of rxn03333, rxn38315, rxn38316, rxn38317
rxn38319 | 3,4-dihydroxyphenylglycol dehydrogenase | NAD + 3-Methoxy-4-hydroxyphenylethyleneglycol <=> NADH + H+ + 3-Methoxy-4-hydroxyphenylglycolaldehyde | EC 1.1.1.1; dG'0 6.8 +/- 0.3 kcal/mol (eQuilibrator); MetaCyc RXN-10915; obsolete duplicate of rxn21217, rxn38320, rxn38321, rxn38322
rxn38320 | 3,4-dihydroxyphenylglycol dehydrogenase | NAD + 3-Methoxy-4-hydroxyphenylethyleneglycol <=> NADH + H+ + 3-Methoxy-4-hydroxyphenylglycolaldehyde | EC 1.1.1.1; dG'0 6.8 +/- 0.3 kcal/mol (eQuilibrator); MetaCyc RXN-10915; obsolete duplicate of rxn21217, rxn38319, rxn38321, rxn38322
rxn38321 | 3,4-dihydroxyphenylglycol dehydrogenase | NAD + 3-Methoxy-4-hydroxyphenylethyleneglycol <=> NADH + H+ + 3-Methoxy-4-hydroxyphenylglycolaldehyde | EC 1.1.1.1; dG'0 6.8 +/- 0.3 kcal/mol (eQuilibrator); MetaCyc RXN-10915; obsolete duplicate of rxn21217, rxn38319, rxn38320, rxn38322
rxn38322 | 3,4-dihydroxyphenylglycol dehydrogenase | NAD + 3-Methoxy-4-hydroxyphenylethyleneglycol <=> NADH + H+ + 3-Methoxy-4-hydroxyphenylglycolaldehyde | EC 1.1.1.1; dG'0 6.8 +/- 0.3 kcal/mol (eQuilibrator); MetaCyc RXN-10915; obsolete duplicate of rxn21217, rxn38319, rxn38320, rxn38321
rxn38382 | RXN-5424.d | NAD + indole-3-glycol <=> NADH + H+ + 3-Indoleglycolaldehyde | EC 1.1.1.1; dG'0 6.4 +/- 0.3 kcal/mol (eQuilibrator); MetaCyc RXN-5424; also called indole-3-glycol dehydrogenase; obsolete duplicate of rxn24075, rxn38383, rxn38384, rxn38385
rxn38383 | RXN-5424.e | NAD + indole-3-glycol <=> NADH + H+ + 3-Indoleglycolaldehyde | EC 1.1.1.1; dG'0 6.4 +/- 0.3 kcal/mol (eQuilibrator); MetaCyc RXN-5424; also called indole-3-glycol dehydrogenase; obsolete duplicate of rxn24075, rxn38382, rxn38384, rxn38385
rxn38384 | RXN-5424.m | NAD + indole-3-glycol <=> NADH + H+ + 3-Indoleglycolaldehyde | EC 1.1.1.1; dG'0 6.4 +/- 0.3 kcal/mol (eQuilibrator); MetaCyc RXN-5424; also called indole-3-glycol dehydrogenase; obsolete duplicate of rxn24075, rxn38382, rxn38383, rxn38385
rxn38385 | RXN-5424.n | NAD + indole-3-glycol <=> NADH + H+ + 3-Indoleglycolaldehyde | EC 1.1.1.1; dG'0 6.4 +/- 0.3 kcal/mol (eQuilibrator); MetaCyc RXN-5424; also called indole-3-glycol dehydrogenase; obsolete duplicate of rxn24075, rxn38382, rxn38383, rxn38384
rxn38386 | RXN-5444.d | NAD + indole-3-ketol <=> NADH + H+ + 3-indoleglyoxal | EC 1.1.1.1; dG'0 6.9 +/- 0.3 kcal/mol (eQuilibrator); MetaCyc RXN-5444; also called indole-3-ketol dehydrogenase; obsolete duplicate of rxn24079, rxn38387, rxn38388, rxn38389
rxn38387 | RXN-5444.e | NAD + indole-3-ketol <=> NADH + H+ + 3-indoleglyoxal | EC 1.1.1.1; dG'0 6.9 +/- 0.3 kcal/mol (eQuilibrator); MetaCyc RXN-5444; also called indole-3-ketol dehydrogenase; obsolete duplicate of rxn24079, rxn38386, rxn38388, rxn38389
rxn38388 | RXN-5444.m | NAD + indole-3-ketol <=> NADH + H+ + 3-indoleglyoxal | EC 1.1.1.1; dG'0 6.9 +/- 0.3 kcal/mol (eQuilibrator); MetaCyc RXN-5444; also called indole-3-ketol dehydrogenase; obsolete duplicate of rxn24079, rxn38386, rxn38387, rxn38389
rxn38389 | RXN-5444.n | NAD + indole-3-ketol <=> NADH + H+ + 3-indoleglyoxal | EC 1.1.1.1; dG'0 6.9 +/- 0.3 kcal/mol (eQuilibrator); MetaCyc RXN-5444; also called indole-3-ketol dehydrogenase; obsolete duplicate of rxn24079, rxn38386, rxn38387, rxn38388
rxn38396 | RXN-6021.e | NAD + Choline <=> NADH + H+ + Betaine aldehyde | EC 1.1.1.1; dG'0 5.8 +/- 0.4 kcal/mol (eQuilibrator); KEGG R08557; MetaCyc RXN-6021; BiGG CHOLD; Rhea 33051, 33052, 33053, 33054; also called choline dehydrogenase; obsolete duplicate of rxn10770, rxn28318, rxn38397, rxn38398
rxn38397 | RXN-6021.m | NAD + Choline <=> NADH + H+ + Betaine aldehyde | EC 1.1.1.1; dG'0 5.8 +/- 0.4 kcal/mol (eQuilibrator); KEGG R08557; MetaCyc RXN-6021; BiGG CHOLD; Rhea 33051, 33052, 33053, 33054; also called choline dehydrogenase; obsolete duplicate of rxn10770, rxn28318, rxn38396, rxn38398
rxn38398 | RXN-6021.n | NAD + Choline <=> NADH + H+ + Betaine aldehyde | EC 1.1.1.1; dG'0 5.8 +/- 0.4 kcal/mol (eQuilibrator); KEGG R08557; MetaCyc RXN-6021; BiGG CHOLD; Rhea 33051, 33052, 33053, 33054; also called choline dehydrogenase; obsolete duplicate of rxn10770, rxn28318, rxn38396, rxn38397
rxn38417 | RXN-7657.d | NADH + H+ + isobutanal <=> NAD + Isobutyl alcohol | EC 1.1.1.1; dG'0 -6.9 +/- 0.3 kcal/mol (eQuilibrator); MetaCyc RXN-7657; Rhea 64692, 64693, 64694, 64695; obsolete duplicate of rxn24352, rxn24353, rxn38418, rxn38419
rxn38418 | RXN-7657.e | NADH + H+ + isobutanal <=> NAD + Isobutyl alcohol | EC 1.1.1.1; dG'0 -6.9 +/- 0.3 kcal/mol (eQuilibrator); MetaCyc RXN-7657; Rhea 64692, 64693, 64694, 64695; obsolete duplicate of rxn24352, rxn24353, rxn38417, rxn38419
rxn38419 | RXN-7657.n | NADH + H+ + isobutanal <=> NAD + Isobutyl alcohol | EC 1.1.1.1; dG'0 -6.9 +/- 0.3 kcal/mol (eQuilibrator); MetaCyc RXN-7657; Rhea 64692, 64693, 64694, 64695; obsolete duplicate of rxn24352, rxn24353, rxn38417, rxn38418
rxn38424 | RXN-7693.e | NADH + H+ + 3-Methylbutanal <=> NAD + Isoamyl alcohol | EC 1.1.1.1, 1.1.1.265; dG'0 -6.9 +/- 0.3 kcal/mol (eQuilibrator); KEGG R05685; MetaCyc 1.1.1.265-RXN, RXN-7693; BiGG ALCD24xi, ALCD24xim; Rhea 18529, 18530, 18531, 18532; also called 3-Methylbutanol:NAD(P) oxidoreductase; aldehyde dehydrogenase (isoamyl alcohol, NAD); obsolete duplicate of rxn03955, rxn24382, rxn28352, rxn38425
rxn38425 | RXN-7693.n | NADH + H+ + 3-Methylbutanal <=> NAD + Isoamyl alcohol | EC 1.1.1.1, 1.1.1.265; dG'0 -6.9 +/- 0.3 kcal/mol (eQuilibrator); KEGG R05685; MetaCyc 1.1.1.265-RXN, RXN-7693; BiGG ALCD24xi, ALCD24xim; Rhea 18529, 18530, 18531, 18532; also called 3-Methylbutanol:NAD(P) oxidoreductase; aldehyde dehydrogenase (isoamyl alcohol, NAD); obsolete duplicate of rxn03955, rxn24382, rxn28352, rxn38424
rxn38426 | RXN-7694.e | NADH + H+ + 2-Methylbutanal <=> NAD + 2-methyl-n-butanol | EC 1.1.1.1; dG'0 -6.9 +/- 0.3 kcal/mol (eQuilibrator); MetaCyc RXN-7694; obsolete duplicate of rxn24383, rxn24384, rxn28353, rxn38427
rxn38427 | RXN-7694.n | NADH + H+ + 2-Methylbutanal <=> NAD + 2-methyl-n-butanol | EC 1.1.1.1; dG'0 -6.9 +/- 0.3 kcal/mol (eQuilibrator); MetaCyc RXN-7694; obsolete duplicate of rxn24383, rxn24384, rxn28353, rxn38426
rxn38429 | RXN-7700.e | NADH + H+ + alpha-Tolualdehyde <=> NAD + 2-phenylethanol | EC 1.1.1.1, 1.1.1.90; dG'0 -6.9 +/- 0.3 kcal/mol (eQuilibrator); KEGG R02611; MetaCyc RXN-7700; BiGG ALCD25xi, ALCD25xim; Rhea 63740, 63741, 63742, 63743; also called Phenylethylalcohol:NAD+ oxidoreductase; aldehyde dehydrogenase (2-phenylethanol, NAD); obsolete duplicate of rxn01902, rxn24403, rxn28356, rxn38430
rxn38430 | RXN-7700.n | NADH + H+ + alpha-Tolualdehyde <=> NAD + 2-phenylethanol | EC 1.1.1.1, 1.1.1.90; dG'0 -6.9 +/- 0.3 kcal/mol (eQuilibrator); KEGG R02611; MetaCyc RXN-7700; BiGG ALCD25xi, ALCD25xim; Rhea 63740, 63741, 63742, 63743; also called Phenylethylalcohol:NAD+ oxidoreductase; aldehyde dehydrogenase (2-phenylethanol, NAD); obsolete duplicate of rxn01902, rxn24403, rxn28356, rxn38429
rxn38431 | RXN-7706.e | NADH + H+ + MTAL <=> NAD + 3-hydroxypropyl methyl sulfide | EC 1.1.1.1; dG'0 -6.9 +/- 0.3 kcal/mol (eQuilibrator); MetaCyc RXN-7706; obsolete duplicate of rxn24405, rxn24406, rxn28357, rxn38432
rxn38432 | RXN-7706.n | NADH + H+ + MTAL <=> NAD + 3-hydroxypropyl methyl sulfide | EC 1.1.1.1; dG'0 -6.9 +/- 0.3 kcal/mol (eQuilibrator); MetaCyc RXN-7706; obsolete duplicate of rxn24405, rxn24406, rxn28357, rxn38431
rxn38667 | RXN3O-4113.d | NADH + H+ + 4-Hydroxyphenylacetaldehyde <=> NAD + Tyrosol | EC 1.1.1.1, 1.1.1.90; dG'0 -6.9 +/- 0.3 kcal/mol (eQuilibrator); KEGG R04304; MetaCyc RXN3O-4113; also called 4-Hydroxyphenylethanol:NAD+ oxidoreductase; obsolete duplicate of rxn02996, rxn26743, rxn38668, rxn38669
rxn38668 | RXN3O-4113.e | NADH + H+ + 4-Hydroxyphenylacetaldehyde <=> NAD + Tyrosol | EC 1.1.1.1, 1.1.1.90; dG'0 -6.9 +/- 0.3 kcal/mol (eQuilibrator); KEGG R04304; MetaCyc RXN3O-4113; also called 4-Hydroxyphenylethanol:NAD+ oxidoreductase; obsolete duplicate of rxn02996, rxn26743, rxn38667, rxn38669
rxn38669 | RXN3O-4113.n | NADH + H+ + 4-Hydroxyphenylacetaldehyde <=> NAD + Tyrosol | EC 1.1.1.1, 1.1.1.90; dG'0 -6.9 +/- 0.3 kcal/mol (eQuilibrator); KEGG R04304; MetaCyc RXN3O-4113; also called 4-Hydroxyphenylethanol:NAD+ oxidoreductase; obsolete duplicate of rxn02996, rxn26743, rxn38667, rxn38668
rxn00536 | Ethanol:NADP+ oxidoreductase | NADP + Ethanol <=> NADPH + H+ + Acetaldehyde | EC 1.1.1.2, 1.1.1.71; dG'0 4.1 +/- 1.5 kcal/mol (dGPredictor); KEGG R00746; MetaCyc ALCOHOL-DEHYDROGENASE-NADP+-RXN, RXN-12484; BiGG ALCD2, ALCD2y; also called alcohol dehydrogenase (ethanol, NADP); alcoholdehydrogenase-ethanol-NADP
rxn00765 | Glycerol:NADP+ oxidoreductase | NADPH + H+ + D-Glyceraldehyde => NADP + Glycerol | EC 1.1.1.2, 1.1.1.21, 1.1.1.372, 1.1.1.72; dG'0 -8.2 +/- 0.0 kcal/mol (openTECR); KEGG R01041; MetaCyc GLYCEROL-DEHYDROGENASE-NADP+-RXN, RXN-11709; BiGG ALCD19_D, ALCD19y; Rhea 23592, 23593, 23594, 23595; also called Aldose reductase; Polyol dehydrogenase (NADP+); alcohol dehydrogenase (D-glyceraldehyde to glycerol, NADP); alcohol dehydrogenase (glycerol, NADP)
rxn03546 | 6-Hydroxyhexanoate:NADP+ oxidoreductase | NADP + 6-Hydroxyhexanoate <=> NADPH + H+ + 6-Oxohexanoate | EC 1.1.1.2; dG'0 6.9 +/- 0.3 kcal/mol (eQuilibrator); KEGG R05231; Rhea 31267, 31268, 31269, 31270
rxn05873 | primary_alcohol:NADP+ oxidoreductase | NADP + 1-Alcohol <=> NADPH + H+ + RCHO | EC 1.1.1.2, 1.1.1.71; KEGG R00625; Rhea 17761, 17762, 17763, 17764, 58364, 58365
rxn07238 | alcohol:NADP+ oxidoreductase | NADP + Alcohol <=> NADPH + H+ + RCHO | EC 1.1.1.2, 1.1.1.71; KEGG R07328; Rhea 58336, 58337, 58338, 58339; not balanced as written (MI:C:1/H:2)
rxn19096 | NADP+-aldehyde reductase | NADP + Alcohols <=> NADPH + H+ + Aldehydes | EC 1.1.1.2; MetaCyc ALCOHOL-DEHYDROGENASE-NADPORNOP+-RXN; also called ALR 1; NADP+-dependent aldehyde reductase; NADP-alcohol dehydrogenase; NADPH-aldehyde reductase; not balanced as written (MI:C:1/H:2)
rxn28151 | RXN-1024.c | H+ + Fatty-Aldehydes + NADH-P-OR-NOP <=> NAD-P-OR-NOP + Primary-Alcohols | EC 1.1.1.2
rxn34194 | alcohol dehydrogenase (ethanol, NADP), chloroplast | NADPH + H+ + Acetaldehyde <=> NADP + Ethanol | EC 1.1.1.2, 1.1.1.71; dG'0 -4.1 +/- 1.5 kcal/mol (dGPredictor); KEGG R00746; MetaCyc ALCOHOL-DEHYDROGENASE-NADP+-RXN, RXN-12484; BiGG ALCD2, ALCD2y; also called Ethanol:NADP+ oxidoreductase; alcohol dehydrogenase (ethanol, NADP); alcoholdehydrogenase-ethanol-NADP; obsolete duplicate of rxn00536
rxn37671 | Aldose reductase | NADPH + H+ + D-Glyceraldehyde => NADP + Glycerol | EC 1.1.1.2, 1.1.1.21, 1.1.1.372, 1.1.1.72; dG'0 -8.2 +/- 0.0 kcal/mol (openTECR); KEGG R01041; MetaCyc GLYCEROL-DEHYDROGENASE-NADP+-RXN, RXN-11709; BiGG ALCD19_D, ALCD19y; Rhea 23592, 23593, 23594, 23595; also called Glycerol:NADP+ oxidoreductase; Polyol dehydrogenase (NADP+); alcohol dehydrogenase (D-glyceraldehyde to glycerol, NADP); alcohol dehydrogenase (glycerol, NADP); obsolete duplicate of rxn00765
rxn01301 | L-Homoserine:NAD+ oxidoreductase | NAD + L-Homoserine <=> NADH + H+ + L-Aspartate4-semialdehyde | EC 1.1.1.3; dG'0 2.8 +/- 0.0 kcal/mol (openTECR); KEGG R01773; MetaCyc HOMOSERDEHYDROG-RXN; BiGG HOM6_1, HSDx, HSDxi; Rhea 15757, 15758, 15759, 15760; also called HSD; HSDH; Homoserine dehydrogenase; L-homoserine:NAD(P)+ oxidoreductase
rxn01302 | L-homoserine:NADP+ oxidoreductase | NADP + L-Homoserine <=> NADPH + H+ + L-Aspartate4-semialdehyde | EC 1.1.1.3; dG'0 3.6 +/- 1.1 kcal/mol (openTECR); KEGG R01775; MetaCyc HOMOSERDEHYDROG-RXN; BiGG HOM6_2, HSDy, HSDyi; Rhea 15761, 15762, 15763, 15764; also called HSD; HSDH; Homoserine dehydrogenase; L-homoserine:NAD(P)+ oxidoreductase
rxn19904 | homoserine dehydrogenase | L-Homoserine + NAD-P-OR-NOP <=> H+ + L-Aspartate4-semialdehyde + NADH-P-OR-NOP | EC 1.1.1.3; MetaCyc HOMOSERDEHYDROG-RXN; also called HSD; HSDH; L-homoserine:NAD(P)+ oxidoreductase
rxn27931 | Homoserine dehydrogenase | L-Homoserine + NAD-P-OR-NOP <=> H+ + L-Aspartate4-semialdehyde + NADH-P-OR-NOP | EC 1.1.1.3; MetaCyc HOMOSERDEHYDROG-RXN; also called HSD; HSDH; L-homoserine:NAD(P)+ oxidoreductase; obsolete duplicate of rxn19904
rxn27932 | Homoserine dehydrogenase | NADP + L-Homoserine <=> NADPH + H+ + L-Aspartate4-semialdehyde | EC 1.1.1.3; dG'0 3.6 +/- 1.1 kcal/mol (openTECR); KEGG R01775; MetaCyc HOMOSERDEHYDROG-RXN; BiGG HOM6_2, HSDy, HSDyi; Rhea 15761, 15762, 15763, 15764; also called HSD; HSDH; L-Homoserine:NADP+ oxidoreductase; L-homoserine:NAD(P)+ oxidoreductase; obsolete duplicate of rxn01302
rxn27933 | Homoserine dehydrogenase | NAD + L-Homoserine <=> NADH + H+ + L-Aspartate4-semialdehyde | EC 1.1.1.3; dG'0 2.8 +/- 0.0 kcal/mol (openTECR); KEGG R01773; MetaCyc HOMOSERDEHYDROG-RXN; BiGG HOM6_1, HSDx, HSDxi; Rhea 15757, 15758, 15759, 15760; also called HSD; HSDH; L-Homoserine:NAD+ oxidoreductase; L-homoserine:NAD(P)+ oxidoreductase; obsolete duplicate of rxn01301
rxn33957 | Homoserine dehydrogenase | NADPH + H+ + Asparatate Semialdehyde <=> NADP + L-Homoserine | EC 1.1.1.3; not balanced as written (CPDFORMERROR)
rxn02112 | (R,R)-Butane-2,3-diol:NAD+ oxidoreductase | NAD + BDOH <=> NADH + H+ + ACTN | EC 1.1.1.4; dG'0 2.3 +/- 0.9 kcal/mol (openTECR); KEGG R02946; MetaCyc RR-BUTANEDIOL-DEHYDROGENASE-RXN; BiGG BTDD-RR; also called (R)-2,3-butanediol dehydrogenase; (R)-diacetyl reductase; (R,R)-butanediol dehydrogenase; 1-amino-2-propanol dehydrogenase
rxn21328 | RXN-11034.c | NAD + (R,S)-2,3-butanediol <=> NADH + H+ + ACTN | EC 1.1.1.4; dG'0 2.3 +/- 0.9 kcal/mol (openTECR); KEGG R10504; MetaCyc RXN-11034; also called (R,S)-butanediol dehydrogenase [(S)-acetoin-forming]; meso-2,3-butanediol:NAD+ oxidoreductase [(S)-acetoin forming]
rxn21329 | RXN-11035.c | NAD + (R,S)-2,3-butanediol <=> NADH + H+ + (R)-Acetoin | EC 1.1.1.4; dG'0 2.3 +/- 0.9 kcal/mol (openTECR); KEGG R10505; MetaCyc RXN-11035; also called meso-2,3-butanediol:NAD+ oxidoreductase [(R)-acetoin forming]
rxn39373 | (R,R)-Butane-2,3-diol:NAD+ oxidoreductase | NAD + BDOH <=> NADH + H+ + (R)-Acetoin | EC 1.1.1.4; dG'0 2.3 +/- 0.9 kcal/mol (openTECR); KEGG R02946; MetaCyc RR-BUTANEDIOL-DEHYDROGENASE-RXN; Rhea 24340, 24341, 24342, 24343
rxn00762 | glycerol:NAD+ 2-oxidoreductase | NAD + Glycerol <=> NADH + H+ + Glycerone | EC 1.1.1.6; dG'0 4.1 +/- 2.3 kcal/mol (openTECR); KEGG R01034; MetaCyc GLYCDEH-RXN, RXN-11708; BiGG GLYCDx; Rhea 13769, 13770, 13771, 13772; also called Glycerol dehydrogenase; NAD-linked glycerol dehydrogenase; glycerin dehydrogenase; glycerol dehydrogenase
rxn02958 | Propane-1,2-diol-1-phosphate:NAD+ oxidoreductase | NAD + Propane-1,2-diol 1-phosphate <=> NADH + H+ + Acetol phosphate | EC 1.1.1.7; dG'0 6.4 +/- 0.3 kcal/mol (eQuilibrator); KEGG R04236; MetaCyc PROPANEDIOL-PHOSPHATE-DEHYDROGENASE-RXN; Rhea 21584, 21585, 21586, 21587; also called 1,2-propanediol-1-phosphate:NAD+ oxidoreductase; PDP dehydrogenase; propanediol phosphate dehydrogenase; propanediol-phosphate dehydrogenase
rxn00611 | sn-Glycerol-3-phosphate:NAD+ 2-oxidoreductase | NAD + Glycerol-3-phosphate <=> NADH + H+ + Glycerone-phosphate | EC 1.1.1.8, 1.1.1.94; dG'0 5.6 +/- 1.0 kcal/mol (openTECR); KEGG R00842; MetaCyc 1.1.1.8-RXN, GLYC3PDEHYDROGBIOSYN-RXN; BiGG G3PD1, G3PD1ir, G3PD1irm, GPD1, GPD2; Rhea 11092, 11093, 11094, 11095; also called Glycerol-3-phosphate dehydrogenase [NAD+] 1; Glycerophosphate dehydrogenase (NAD); L-alpha-glycerol phosphate dehydrogenase; L-alpha-glycerophosphate dehydrogenase
rxn27460 | NAD-dependent glycerol-3-phosphate dehydrogenase | NAD + Glycerol-3-phosphate <=> NADH + H+ + Glycerone-phosphate | EC 1.1.1.8, 1.1.1.94; dG'0 5.6 +/- 1.0 kcal/mol (openTECR); KEGG R00842; MetaCyc 1.1.1.8-RXN, GLYC3PDEHYDROGBIOSYN-RXN; BiGG G3PD1, G3PD1ir, G3PD1irm, GPD1, GPD2; Rhea 11092, 11093, 11094, 11095; also called Glycerol-3-phosphate dehydrogenase [NAD+] 1; Glycerophosphate dehydrogenase (NAD); L-alpha-glycerol phosphate dehydrogenase; L-alpha-glycerophosphate dehydrogenase; obsolete duplicate of rxn00611, rxn30381, rxn37873
rxn30381 | glycerol-3-phosphate dehydrogenase (NAD), mitochondrial | NADH + H+ + Glycerone-phosphate <=> NAD + Glycerol-3-phosphate | EC 1.1.1.8, 1.1.1.94; dG'0 -5.6 +/- 1.0 kcal/mol (openTECR); KEGG R00842; MetaCyc 1.1.1.8-RXN, GLYC3PDEHYDROGBIOSYN-RXN; BiGG G3PD1, G3PD1ir, G3PD1irm, GPD1, GPD2; Rhea 11092, 11093, 11094, 11095; also called Glycerol-3-phosphate dehydrogenase [NAD+] 1; Glycerophosphate dehydrogenase (NAD); L-alpha-glycerol phosphate dehydrogenase; L-alpha-glycerophosphate dehydrogenase; obsolete duplicate of rxn00611, rxn27460, rxn37873
rxn37873 | 1.1.1.8-RXN.e | NAD + Glycerol-3-phosphate <=> NADH + H+ + Glycerone-phosphate | EC 1.1.1.8, 1.1.1.94; dG'0 5.6 +/- 1.0 kcal/mol (openTECR); KEGG R00842; MetaCyc 1.1.1.8-RXN, GLYC3PDEHYDROGBIOSYN-RXN; BiGG G3PD1, G3PD1ir, G3PD1irm, GPD1, GPD2; Rhea 11092, 11093, 11094, 11095; also called Glycerol-3-phosphate dehydrogenase [NAD+] 1; Glycerophosphate dehydrogenase (NAD); L-alpha-glycerol phosphate dehydrogenase; L-alpha-glycerophosphate dehydrogenase; obsolete duplicate of rxn00611, rxn27460, rxn30381
rxn01385 | Xylitol:NAD+ 2-oxidoreductase (D-xylulose-forming) | NAD + Xylitol <=> NADH + H+ + D-Lyxulose | EC 1.1.1.9; dG'0 4.0 +/- 1.2 kcal/mol (openTECR); KEGG R01896; MetaCyc D-XYLULOSE-REDUCTASE-RXN; BiGG XYLTD_D; Rhea 20433, 20434, 20435, 20436; also called 2,3-cis-polyol(DPN) dehydrogenase (C3-5); D-xylulose reductase; NAD-dependent xylitol dehydrogenase; erythritol dehydrogenase
rxn37675 | D-XYLULOSE-REDUCTASE-RXN.r | NAD + Xylitol <=> NADH + H+ + D-Lyxulose | EC 1.1.1.9; dG'0 4.0 +/- 1.2 kcal/mol (openTECR); KEGG R01896; MetaCyc D-XYLULOSE-REDUCTASE-RXN; BiGG XYLTD_D; Rhea 20433, 20434, 20435, 20436; also called 2,3-cis-polyol(DPN) dehydrogenase (C3-5); D-xylulose reductase; NAD-dependent xylitol dehydrogenase; Xylitol:NAD+ 2-oxidoreductase (D-xylulose-forming); obsolete duplicate of rxn01385
rxn01392 | Xylitol:NADP+ 4-oxidoreductase (L-xylulose-forming) | NADP + Xylitol <=> NADPH + H+ + L-Lyxulose | EC 1.1.1.10; dG'0 3.4 +/- 0.8 kcal/mol (openTECR); KEGG R01904; MetaCyc L-XYLULOSE-REDUCTASE-RXN; Rhea 17025, 17026, 17027, 17028; also called L-xylulose reductase; xylitol dehydrogenase
rxn33066 | L-xylulose reductase | NADP + Xylitol <=> NADPH + H+ + L-Lyxulose | EC 1.1.1.10; dG'0 3.4 +/- 0.8 kcal/mol (openTECR); KEGG R01904; MetaCyc L-XYLULOSE-REDUCTASE-RXN; Rhea 17025, 17026, 17027, 17028; also called Xylitol:NADP+ 4-oxidoreductase (L-xylulose-forming); xylitol dehydrogenase; xylitol:NADP+ 4-oxidoreductase (L-xylulose-forming); obsolete duplicate of rxn01392
rxn00629 | D-Mannitol:NAD+ 2-oxidoreductase | NAD + D-Mannitol <=> NADH + H+ + D-Fructose | EC 1.1.1.11, 1.1.1.124, 1.1.1.138, 1.1.1.67, 1.1.99.11, 1.14.13.50, 2.5.1.18, 2.7.1.59, 3.2.1.14, 3.2.1.165, 4.1.3.3, 4.2.1.66, 5.1.3.8; dG'0 1.6 +/- 1.0 kcal/mol (openTECR); KEGG R00868, R00871, R01201, R01206, R01207, R01408; MetaCyc 3.2.1.165-RXN, ACNEULY-RXN, CYANIDE-HYDRATASE-RXN, FRUCTOSE-5-DEHYDROGENASE-NADP+-RXN, FRUCTOSE-5-DEHYDROGENASE-RXN, MANNITOL-2-DEHYDROGENASE-NADP+-RXN; BiGG ACGAMK, ACNML, MNLDH; Rhea 12084, 12085, 12086, 12087; also called 5-keto-D-fructose reductase (NADP+); 5-ketofructose reductase (NADP); ATP:N-acetyl-D-glucosamine 6-phosphotransferase; D-(-)fructose:(NADP+) 5-oxidoreductase
rxn03883 | D-arabinitol:NAD 4-oxidoreductase | NAD + D-Lyxitol <=> NADH + H+ + D-Lyxulose | EC 1.1.1.11; dG'0 3.5 +/- 1.1 kcal/mol (openTECR); KEGG R05604; MetaCyc D-ARABINITOL-4-DEHYDROGENASE-RXN; Rhea 17921, 17922, 17923, 17924; also called D-arabinitol 4-dehydrogenase; D-arabinitol:NAD+ 4-oxidoreductase; D-arabitol dehydrogenase; arabitol dehydrogenase
rxn20174 | D-mannitol dehydrogenase | NAD + D-Mannitol <=> NADH + H+ + D-Fructose | EC 1.1.1.11, 1.1.1.124, 1.1.1.138, 1.1.1.67, 1.1.99.11, 1.14.13.50, 2.5.1.18, 2.7.1.59, 3.2.1.14, 3.2.1.165, 4.1.3.3, 4.2.1.66, 5.1.3.8; dG'0 1.6 +/- 1.0 kcal/mol (openTECR); KEGG R00868, R00871, R01201, R01206, R01207, R01408; MetaCyc 3.2.1.165-RXN, ACNEULY-RXN, CYANIDE-HYDRATASE-RXN, FRUCTOSE-5-DEHYDROGENASE-NADP+-RXN, FRUCTOSE-5-DEHYDROGENASE-RXN, MANNITOL-2-DEHYDROGENASE-NADP+-RXN; BiGG ACGAMK, ACNML, MNLDH; Rhea 12084, 12085, 12086, 12087; also called 5-keto-D-fructose reductase (NADP+); 5-ketofructose reductase (NADP); ATP:N-acetyl-D-glucosamine 6-phosphotransferase; D-(-)fructose:(NADP+) 5-oxidoreductase; obsolete duplicate of rxn00629
rxn01391 | L-arabinitol:NAD+ 4-oxidoreductase (L-xylulose-forming) | NAD + L-Lyxitol <=> NADH + H+ + L-Lyxulose | EC 1.1.1.12; dG'0 3.5 +/- 1.1 kcal/mol (openTECR); KEGG R01903; MetaCyc L-ARABINITOL-4-DEHYDROGENASE-RXN; Rhea 16381, 16382, 16383, 16384; also called L-Arabitol:NAD+ 4-oxidoreductase (L-xylulose-forming); L-arabinitol 4-dehydrogenase; L-arabitol dehydrogenase; pentitol-DPN dehydrogenase
rxn01764 | L-Arabitol:NAD+ 2-oxidoreductase (L-ribulose-forming) | NAD + L-Lyxitol <=> NADH + H+ + L-Ribulose | EC 1.1.1.13; dG'0 3.5 +/- 1.1 kcal/mol (openTECR); KEGG R02441; MetaCyc 1.1.1.13-RXN; Rhea 21356, 21357, 21358, 21359; also called L-arabinitol (ribulose-forming) dehydrogenase; L-arabinitol 2-dehydrogenase; L-arabinitol dehydrogenase (ribulose-forming); L-arabinitol:NAD+ 2-oxidoreductase (L-ribulose-forming)
rxn04943 | L-iditol:NAD+ 2-oxidoreductase | NAD + L-Iditol <=> NADH + H+ + L-Sorbose | EC 1.1.1.14; dG'0 1.9 +/- 1.1 kcal/mol (openTECR); KEGG R07145; MetaCyc L-IDITOL-2-DEHYDROGENASE-RXN; also called L-iditol (sorbitol) dehydrogenase; L-iditol 2-dehydrogenase; L-iditol:NAD+ 5-oxidoreductase; L-iditol:NAD+ oxidoreductase
rxn37282 | D-sorbitol 2-dehydrogenase | NAD + Sorbitol <=> NADH + H+ + beta-D-Fructose | EC 1.1.1.14; dG'0 1.8 +/- 1.0 kcal/mol (openTECR); MetaCyc RXN-7644
rxn02073 | D-Iditol:NAD+ 2-oxidoreductase | NAD + D-Iditol <=> NADH + H+ + D-Sorbose | EC 1.1.1.15; dG'0 2.2 +/- 1.0 kcal/mol (openTECR); KEGG R02896
rxn04064 | xylitol:NAD oxidoreductase | NAD + Xylitol <=> NADH + H+ + L-Lyxulose | EC 1.1.1.15; dG'0 3.5 +/- 1.1 kcal/mol (openTECR); KEGG R05831; MetaCyc RXN-11825; Rhea 68100, 68101, 68102, 68103; also called D-xylitol 2-dehydrogenase
rxn12177 | L-Glucitol:NAD+ 2-oxidoreductase | NAD + D-Gulitol <=> NADH + H+ + L-Fructose | EC 1.1.1.15; dG'0 1.8 +/- 1.0 kcal/mol (openTECR); KEGG R08536
rxn19371 | D-sorbitol dehydrogenase | NAD + D-Iditol <=> NADH + H+ + Sorbose | EC 1.1.1.15; dG'0 6.4 +/- 0.3 kcal/mol (eQuilibrator); MetaCyc D-IDITOL-2-DEHYDROGENASE-RXN; Rhea 12725, 12726, 12727, 12728; also called D-iditol 2-dehydrogenase; D-iditol:NAD+ 2-oxidoreductase
rxn22171 | RXN-11826.c | NAD + D-Gulitol <=> NADH + H+ + L-Fructose | EC 1.1.1.15; dG'0 6.4 +/- 0.3 kcal/mol (eQuilibrator); MetaCyc RXN-11826; Rhea 68108, 68109, 68110, 68111
rxn22172 | RXN-11827.c | NAD + D-Talitol <=> NADH + H+ + D-Psicose | EC 1.1.1.15; dG'0 2.2 +/- 1.0 kcal/mol (openTECR); MetaCyc RXN-11827
rxn02095 | Galactitol:NAD+ 2-oxidoreductase | NAD + Dulcose <=> NADH + H+ + D-Tagatose | EC 1.1.1.16; dG'0 2.6 +/- 0.0 kcal/mol (openTECR); KEGG R02928; MetaCyc GALACTITOL-2-DEHYDROGENASE-RXN; Rhea 20685, 20686, 20687, 20688; also called dulcitol dehydrogenase; galactitol 2-dehydrogenase
rxn00546 | D-Mannitol-1-phosphate:NAD+ 5-oxidoreductase | NAD + D-mannitol, 1-(dihydrogenphosphate) <=> NADH + H+ + D-fructose-6-phosphate | EC 1.1.1.17; dG'0 0.1 +/- 1.7 kcal/mol (openTECR); KEGG R00758; BiGG M1PD; also called mannitol-1-phosphate 5-dehydrogenase
rxn13933 | mannitol-1-phosphate 5-dehydrogenase | NAD + D-mannitol, 1-(dihydrogenphosphate) <=> NADH + H+ + D-fructose-6-phosphate | EC 1.1.1.17; dG'0 0.1 +/- 1.7 kcal/mol (openTECR); KEGG R00758; BiGG M1PD; also called D-Mannitol-1-phosphate:NAD+ 5-oxidoreductase; obsolete duplicate of rxn00546, rxn13943
rxn13943 | mannitol-1-phosphate 5-dehydrogenase | NAD + D-mannitol, 1-(dihydrogenphosphate) <=> NADH + H+ + D-fructose-6-phosphate | EC 1.1.1.17; dG'0 0.1 +/- 1.7 kcal/mol (openTECR); KEGG R00758; BiGG M1PD; also called D-Mannitol-1-phosphate:NAD+ 5-oxidoreductase; obsolete duplicate of rxn00546, rxn13933
rxn20181 | D-mannitol-1-phosphate:NAD+ 5-oxidoreductase | NAD + D-mannitol, 1-(dihydrogenphosphate) <=> NADH + H+ + beta-D-Fructose 6-phosphate | EC 1.1.1.17; dG'0 0.1 +/- 1.7 kcal/mol (openTECR); KEGG R02703; MetaCyc MANNPDEHYDROG-RXN; Rhea 19661, 19662, 19663, 19664; also called D-mannitol-1-phosphate dehydrogenase; fructose 6-phosphate reductase; hexose reductase; mannitol 1-phosphate dehydrogenase
rxn00879 | myo-Inositol:NAD+ 2-oxidoreductase | NAD + L-Inositol <=> NADH + H+ + 2-Inosose | EC 1.1.1.18; dG'0 2.1 +/- 0.5 kcal/mol (eQuilibrator); KEGG R01183; MetaCyc MYO-INOSITOL-2-DEHYDROGENASE-RXN; BiGG INS2D; Rhea 16949, 16950, 16951, 16952; also called inositol 2-dehydrogenase
rxn16798 | D-chiro-inositol:NAD+ oxidoreductase | NAD + D-chiro-Inositol <=> NADH + H+ + 1-Keto-D-chiro-inositol | EC 1.1.1.18, 1.1.1.369; dG'0 2.2 +/- 0.4 kcal/mol (eQuilibrator); KEGG R09951; MetaCyc RXN-14148; Rhea 25832, 25833, 25834, 25835; also called 1D-chiro-inositol:NAD+ oxidoreductase
rxn20220 | myo-inositol:NAD+ oxidoreductase | NAD + L-Inositol <=> NADH + H+ + 1-Keto-D-chiro-inositol | EC 1.1.1.18; dG'0 2.1 +/- 0.5 kcal/mol (eQuilibrator); MetaCyc MYO-INOSITOL-2-DEHYDROGENASE-RXN; also called inositol 2-dehydrogenase; inositol dehydrogenase; myo-inositol 2-dehydrogenase; myo-inositol dehydrogenase
rxn01079 | L-Gulonate:NADP+ 6-oxidoreductase | NADP + Gulonate <=> NADPH + H+ + Glucuronate | EC 1.1.1.19; dG'0 5.0 +/- 0.5 kcal/mol (eQuilibrator); KEGG R01481; MetaCyc GLUCURONATE-REDUCTASE-RXN; also called Glucuronate reductase
rxn15212 | L-Gulonate:NADP+ 6-oxidoreductase | NADP + Gulonate <=> NADPH + H+ + beta-D-Glucuronic acid | EC 1.1.1.19; dG'0 4.8 +/- 0.4 kcal/mol (eQuilibrator); KEGG R01481; MetaCyc GLUCURONATE-REDUCTASE-RXN; also called D-glucuronate dehydrogenase; D-glucuronate reductase; L-glucuronate reductase (incorrect); L-hexonate:NADP dehydrogenase
rxn19821 | glucuronate reductase | NADP + Gulonate <=> NADPH + H+ + GLUCURONATE | EC 1.1.1.19; dG'0 6.9 +/- 0.3 kcal/mol (eQuilibrator); MetaCyc GLUCURONATE-REDUCTASE-RXN; also called D-glucuronate dehydrogenase; D-glucuronate reductase; L-glucuronate reductase (incorrect); L-gulonate:NADP+ 6-oxidoreductase
rxn32560 | Glucuronate reductase | NADP + Gulonate <=> NADPH + H+ + Glucuronate | EC 1.1.1.19; dG'0 5.0 +/- 0.5 kcal/mol (eQuilibrator); KEGG R01481; MetaCyc GLUCURONATE-REDUCTASE-RXN; also called L-Gulonate:NADP+ 6-oxidoreductase; obsolete duplicate of rxn01079
rxn02278 | L-Gulono-1,4-lactone:NADP+ 1-oxidoreductase | NADP + L-Gulonolactone <=> NADPH + H+ + Glucurone | EC 1.1.1.20; dG'0 6.9 +/- 0.3 kcal/mol (eQuilibrator); KEGG R03183; MetaCyc GLUCURONOLACTONE-REDUCTASE-RXN; Rhea 18925, 18926, 18927, 18928; also called GRase; glucuronolactone reductase; gulonolactone dehydrogenase
rxn31892 | L-Gulono-1,4-lactone:NADP+ 1-oxidoreductase | NADP + L-Gulonolactone <=> NADPH + H+ + Glucurone | EC 1.1.1.20; dG'0 6.9 +/- 0.3 kcal/mol (eQuilibrator); KEGG R03183; MetaCyc GLUCURONOLACTONE-REDUCTASE-RXN; Rhea 18925, 18926, 18927, 18928; also called GRase; glucuronolactone reductase; gulonolactone dehydrogenase; obsolete duplicate of rxn02278, rxn31893
rxn31893 | L-Gulono-1,4-lactone:NADP+ 1-oxidoreductase | NADP + L-Gulonolactone <=> NADPH + H+ + Glucurone | EC 1.1.1.20; dG'0 6.9 +/- 0.3 kcal/mol (eQuilibrator); KEGG R03183; MetaCyc GLUCURONOLACTONE-REDUCTASE-RXN; Rhea 18925, 18926, 18927, 18928; also called GRase; glucuronolactone reductase; gulonolactone dehydrogenase; obsolete duplicate of rxn02278, rxn31892